ITGAL: pathway-derived functional interactions
Reactome functional interaction network. Organism: Homo sapiens.

ITGAL acts on [catalysis, same complex] FYN.
ITGAL is acted on by [catalysis, same complex, shared input] PTK2, PTK2B.
ITGAL is acted on by [expression control] CEBPA, NFKB1, SP1, SRF, STAT3.
ITGAL is functionally linked, without direction, to [same complex, shared input] ACTB, ACTBL2, ACTG1, ACTN1, ACTN2, ACTN4, CAV1, COL10A1, COL11A1, COL11A2, COL12A1, COL13A1, COL14A1, COL15A1, COL16A1, COL17A1, COL1A1, COL1A2, COL20A1, COL27A1, COL2A1, COL3A1, COL4A1, COL4A2, COL4A3, COL4A4, COL4A5, COL4A6, COL5A1, COL5A2, COL5A3, COL6A1, COL6A2, COL6A3, COL8A1, COL8A2, COL9A1, COL9A2, COL9A3, F11R, FLNA, FLNB, FN1, ICAM1, ICAM2, ICAM3, ICAM4, ICAM5, LAMA1, LAMA2, LAMA3, LAMA4, LAMA5, LAMB1, LAMB2, LAMB3, LAMB4, LAMC1, LAMC2, LAMC3, NTN4, VCL, VWF.
ITGAL is functionally linked, without direction, to [same complex] ITGB1, ITGB2, ITGB4, ITGB5, ITGB6, ITGB7, ITGB8, ITGBL1.
ITGAL is functionally linked, without direction, to [shared input] LIMS1, PARVA, PARVB.